Organism: Homo sapiens
Category: Metabolite Pathway / Drug Action

Summary
Deptropine is an H1-antihistamine. H1-antihistamines interfere with the agonist action of histamine at the H1 receptor and are administered to attenuate inflammatory process in order to treat conditions such as allergic rhinitis, allergic conjunctivitis, and urticaria. H1-antihistamines act on H1 receptors in T-cells to inhibit the immune response, in blood vessels to constrict dilated blood vessels, and in smooth muscles of lungs and intestines to relax those muscles. H1-antihistamines interfere with the agonist action of histamine at the H1 receptor and are administered to attenuate inflammatory process in order to treat conditions such as allergic rhinitis, allergic conjunctivitis, and urticaria. Reducing the activity of the NF-κB immune response transcription factor through the phospholipase C and the phosphatidylinositol (PIP2) signalling pathways also decreases antigen presentation and the expression of pro-inflammatory cytokines, cell adhesion molecules, and chemotactic factors. Furthermore, lowering calcium ion concentration leads to increased mast cell stability which reduces further histamine release. First-generation antihistamines readily cross the blood-brain barrier and cause sedation and other adverse central nervous system (CNS) effects (e.g. nervousness and insomnia). Second-generation antihistamines are more selective for H1-receptors of the peripheral nervous system (PNS) and do not cross the blood-brain barrier. Consequently, these newer drugs elicit fewer adverse drug reactions.

Proteins
Nuclear factor NF-kappa-B p105 subunit (NFKB1, P19838); Inositol 1,4,5-trisphosphate receptor type 1 (ITPR1, Q14643); Protein kinase C alpha type (PRKCA, P17252); Voltage-dependent P/Q-type calcium channel subunit alpha-1A (CACNA1A, O00555); Voltage-dependent L-type calcium channel subunit beta-1 (CACNB1, Q02641); Voltage-dependent calcium channel subunit alpha-2/delta-2 (CACNA2D2, Q9NY47); Histamine H1 receptor (HRH1, P35367); Phospholipase

Genes in the diagram
PRKCB, GNAQ, PLCB1

Compounds and other labels in the diagram
Antigen; Calcium; Deptropine; diacylglycerol; Histamine; Inhibition; Inositol 1,4,5-trisphosphate; Phosphatidylinositol 4,5-bisphosphate; Protein

References
PMID 22035879, PMID 7913608, PMID 2174351, PMID 29126136, PMID 11118617, PMID 10760467, PMID 9628581, PMID 7945203, PMID 7852357, PMID 7500840, PMID 11176968, PMID 10049321, PMID 8898206, PMID 1385409, PMID 1309651, PMID 7916667, PMID 9880589, PMID 10766861

Pathway: Deptropine H1-Antihistamine Immune Response Action Pathway (SMP0175120)